Pathway figure: Synthetic pathway to obtain the selenosugar 121
Paper: Sweet Selenium: Synthesis and Properties of Selenium-Containing Sugars and Derivatives. Francesca Mangiavacchi, et al. Pharmaceuticals (Basel). 2020 Sep;13(9):211. PMC7558951, S20
